# Il27
Organism: Mus musculus
Protein name: Interleukin-27 subunit alpha

Receptors in cell-cell communication lists:
- Il27ra (Interleukin-27 receptor subunit alpha): listed by Baccin 2020, Cain 2020, CellTalkDB, ConnectomeDB2025, NicheNet v1, OmniPath ligrecextra, Skelly 2018, Yuzwa 2016; predicted; stimulation; Interleukin; secreted ligand; curators' verdict: not expressed; PMID 12121660, 35579417, 23331499, 18988627, 14764690, 36930708, 17318299
- Il6st (Interleukin-6 receptor subunit beta): listed by CellTalkDB, ConnectomeDB2025, NicheNet v1, OmniPath ligrecextra; predicted; stimulation; PMID 20974977, 21057510, 35579417, 36930708
- Il6ra (Interleukin-6 receptor subunit alpha): listed by NicheNet v1; predicted